RHEA:59408: N-acetyl-L-aspartate + H2O = L-aspartate + acetate

Left side:
- N-acetyl-L-aspartate [N-acetyl-L-aspartate(2−)]: CHEBI:16953; formula C6H7NO5, charge -2; SMILES CC(=O)N[C@@H](CC(=O)[O-])C(=O)[O-]
- H2O [water]: CHEBI:15377; formula H2O, charge 0; SMILES O
Right side:
- L-aspartate [L-aspartate(1−)]: CHEBI:29991; formula C4H6NO4, charge -1; SMILES [NH3+][C@@H](CC(=O)[O-])C(=O)[O-]
- acetate: CHEBI:30089; formula C2H3O2, charge -1; SMILES CC(=O)[O-]
Reaction SMILES (left to right): CC(=O)N[C@@H](CC(=O)[O-])C(=O)[O-].[H]O[H]>>[NH3+][C@@H](CC(=O)[O-])C(=O)[O-].CC(=O)[O-]
Status: approved, chemically balanced.
Gene Ontology function: GO:0019807 aspartoacylase activity
Cross-references: Reactome R-HSA-5691507.5; MetaCyc RXN-13680; KEGG R00488
Specific form of: an N-acyl-L-aspartate + H2O = a carboxylate + L-aspartate (RHEA:10872)

Enzymes curated in Swiss-Prot (6 proteins, 6 organisms):
- Homo sapiens (Human): ASPA, Aspartoacylase (P45381; physiological direction left-to-right; experimental; PMID:12706335, PMID:17027983, PMID:18293939, PMID:24036223, PMID:8252036)
- Bos taurus (Bovine): ASPA, Aspartoacylase (P46446; physiological direction left-to-right; by similarity)
- Mus musculus (Mouse): Aspa, Aspartoacylase (Q8R3P0; physiological direction left-to-right; by similarity)
- Pongo abelii (Sumatran orangutan) (Pongo pygmaeus abelii): ASPA, Aspartoacylase (Q5R9E0; physiological direction left-to-right; by similarity)
- Rattus norvegicus (Rat): Aspa, Aspartoacylase (Q9R1T5; physiological direction left-to-right; by similarity)
- Sus scrofa (Pig): ASPA, Aspartoacylase (B1PK17; physiological direction left-to-right; by similarity)

Literature: PMID:28101991, PMID:12887681, PMID:17027983, PMID:540047, PMID:15784740, PMID:24036223
